dnmt3ba (ZFIN:ZDB-GENE-050314-4)
Organism: Danio rerio
Type: Gene Ontology causal activity model

Annotated activities:
- dnmt3ba has DNA-methyltransferase activity [PMID 15937923]